Organism: Bacillus subtilis 168
Source: DBTBS 4.1

Genes
Genes Synonyms Direction Genome position Function COG ID
mutS
+ 1775745..1778321 COG0249L
mutL
+ 1778337..1780220 COG0323L

Operon evidence: Genome analysis
Reference: Ginetti F, et al. (1996)

Promoters

No Data

Terminator

Terminator sequence Absolute position Position from stop codon Free energy [kcal/mol] Downstream of
GGTAGGCATTGATCCATTCTCTGAATGGATCAATGCTTTTTTTGTACTCCT
     >>>>>>>>>>>>>>   <<<<<<<<<<<<<<
1780233..1780263
13..43
-23.4
mutL

Regulated operon: mutSL
